a 5'-end phospho-guanosine in mRNA (cpd42931) in ModelSEED biochemistry

Formed in:
- H2O + a 5'-end (N(7)-methyl 5'-triphosphoguanosine)-guanosine in mRNA <=> 2 H+ + 7-Methylguanosine 5'-diphosphate + a 5'-end phospho-guanosine in mRNA (rxn54949)
- H2O + a 5'-end (N(2),N(2),N(7)-trimethyl 5'-triphosphoguanosine)-guanosine in mRNA <=> 2 H+ + N(2),N(2),N(7)-trimethyl-GDP + a 5'-end phospho-guanosine in mRNA (rxn55847)